Compound: CMP-5,7-diacetamido-3,5,7,9-tetradeoxy-L-glycero-D-galacto-non-2-ulosonic acid
KEGG compound C22256
Also called: CMP-di-N-acetyl-8-epilegionaminic acid; CMP-N,N'-diacetyl-8-epilegionaminate; CMP-8eLeg5Ac7Ac

## Properties
* Formula: C22H34N5O15P
* Exact mass: 639.1789
* Mol weight: 639.50

## Reactions
* CTP + 5,7-Diacetamido-3,5,7,9-tetradeoxy-L-glycero-D-galacto-non-2-ulosonic acid <=> CMP-5,7-diacetamido-3,5,7,9-tetradeoxy-L-glycero-D-galacto-non-2-ulosonic acid + Diphosphate (R12568, EC 2.7.7.-)

## Pathways
* O-Antigen nucleotide sugar biosynthesis (map00541)
* Metabolic pathways (map01100)
* Biosynthesis of nucleotide sugars (map01250)

## Modules
* CMP-8eLeg5Ac7Ac biosynthesis, UDP-GlcNAc => CMP-8eLeg5Ac7Ac (M01008)

## Classification
* Nucleotide sugars [br08020.html] > Monosaccharides vs nucleotides

## Cross-references
* PubChem: 433774476
